GPR30/PI3K/AKT/mTOR signaling in rutin-induced proliferation and osteogenic differentiation of PDLSCs
Rutin promotes osteogenic differentiation of periodontal ligament stem cells through the GPR30-mediated PI3K/AKT/mTOR signaling pathway. Bin Zhao, et al. Exp Biol Med (Maywood). 2020 Mar;245(6):552-561. PMC7158599, F7

Model for GPR30/PI3K/AKT/mTOR signaling in rutin-induced proliferation and osteogenic differentiation of PDLSCs. Through the GPR30, rutin activates AKT, subsequently activating the activation of mTOR, finally resulting in proliferation and osteogenic differentiation.

Text mining of the figure suggests these Homo sapiens genes: GPER1, PIK3CA, PIK3CG, PIK3R3, PIK3R4, PIK3CB, PIK3CD, PIK3R5, PIK3R6, AKT2, AKT3, AKT1, MTOR
